Riboflavin biosynthesis in Thermosynechococcus vestitus (strain NIES-2133 / IAM M-273 / BP-1)

Class: Cofactor biosynthesis

Sub-pathway: riboflavin from 2-hydroxy-3-oxobutyl phosphate and 5-amino-6-(D-ribitylamino)uracil
Step 1 of 2: 6,7-dimethyl-8-ribityllumazine synthase, gene ribH (tlr0067), UniProt Q8DMP4, EC 2.5.1.78
  (2S)-2-hydroxy-3-oxobutyl phosphate + 5-amino-6-(D-ribitylamino)uracil = 6,7-dimethyl-8-(1-D-ribityl)lumazine + phosphate + 2 H2O + H(+) [RHEA:26152]
  Function: Catalyzes the formation of 6,7-dimethyl-8-ribityllumazine by condensation of 5-amino-6-(D-ribitylamino)uracil with 3,4-dihydroxy-2-butanone 4-phosphate. This is the penultimate step in the biosynthesis of riboflavin.
  Evidence for the pathway: by sequence model
